Data on one enzyme class from the literature (BRENDA)
Reaction: 2-iminobutanoate + H2O = 2-oxobutanoate + NH3

Lambrecht, J.A.; Flynn, J.M.; Downs, D.M. Conserved YjgF protein family deaminates reactive enamine/imine intermediates of pyridoxal 5'-phosphate (PLP)-dependent enzyme reactions (2012), J. Biol. Chem., 287, 3454-3461.
Organisms: Bacillus subtilis, Bacillus subtilis 168, Pyrococcus furiosus
Reaction and mechanism: 2-iminobutanoate + H2O = 2-oxobutanoate + NH3 ((1)) [Bacillus subtilis]; 2-iminopropanoate + H2O = pyruvate + NH3 ((2)) [Bacillus subtilis]
Natural substrates and products: 2-iminobutanoate + H2O -> 2-oxobutanoate + NH3 (the enzyme catalyses the hydrolytic deamination of imine intermediates formed by several types of pyridoxal-5'-phosphate-dependent dehydratases, such as EC 4.3.1.19, threonine ammonia-lyase and EC 4.3.1.17, L-serine ammonia-lyase. The reactions, which can occur spontaneously, are accelerated to minimize the cellular damage that could be caused by these reactive intermediates) [Bacillus subtilis, Pyrococcus furiosus, Bacillus subtilis 168]; 2-iminopropanoate + H2O -> pyruvate + NH3 (the enzyme catalyses the hydrolytic deamination of imine intermediates formed by several types of pyridoxal-5'-phosphate-dependent dehydratases, such as EC 4.3.1.19, threonine ammonia-lyase and EC 4.3.1.17, L-serine ammonia-lyase. The reactions, which can occur spontaneously, are accelerated to minimize the cellular damage that could be caused by these reactive intermediates) [Bacillus subtilis, Pyrococcus furiosus, Bacillus subtilis 168]
Substrates and products: 2-iminobutanoate + H2O -> 2-oxobutanoate + NH3 [Bacillus subtilis, Pyrococcus furiosus, Bacillus subtilis 168]; 2-iminopropanoate + H2O -> pyruvate + NH3 [Bacillus subtilis, Pyrococcus furiosus, Bacillus subtilis 168]
Function: physiological function (the enzyme catalyses the hydrolytic deamination of imine intermediates formed by several types of pyridoxal-5'-phosphate-dependent dehydratases, such as EC 4.3.1.19, threonine ammonia-lyase and EC 4.3.1.17, L-serine ammonia-lyase. The reactions, which can occur spontaneously, are accelerated to minimize the cellular damage that could be caused by these reactive intermediates) [Bacillus subtilis, Pyrococcus furiosus]

Miyakawa, T.; Hatano, K.I.; Lee, W.C.; Kato, Y.; Sawano, Y.; Yumoto, F.; Nagata, K.; Tanokura, M. Crystallization and preliminary X-ray analysis of the YjgF/YER057c/UK114-family protein ST0811 from Sulfolobus tokodaii strain 7 (2005), Acta Crystallogr. Sect. F, 61, 828-830.
Organisms: Sulfurisphaera tokodaii, Sulfurisphaera tokodaii 7
Natural substrates and products: 2-iminobutanoate + H2O -> 2-oxobutanoate + NH3 [Sulfurisphaera tokodaii, Sulfurisphaera tokodaii 7]; 2-iminopropanoate + H2O -> pyruvate + NH3 [Sulfurisphaera tokodaii, Sulfurisphaera tokodaii 7]
Crystal structure: sitting drop vapor diffusion method, using 16% (w/v) PEG 10000, 0.1 M bis-Tris pH 5.3 and 0.1 M ammonium acetate [Sulfurisphaera tokodaii]
Cloning: expressed in Escherichia coli Rosetta(DE3) cells [Sulfurisphaera tokodaii]
Purification: Ni-NTA agarose column chromatography, and Superdex 75 gel filtration [Sulfurisphaera tokodaii]

Shukla, S.; Mahadevan, S. The ridA gene of E. coli is indirectly regulated by BglG through the transcriptional regulator Lrp in stationary phase (2019), Microbiology, 165, 683-696 .
Organisms: Escherichia coli
Function: malfunction (loss of ridA function in a Bgl+ background results in a significant growth retardation in serine-containing media compared to that in a Bgl- background. Deletion of ridA is more disadvantageous in a Bgl+ background, complex metabolic phenotypes like sensitivity to serine in glucose-rich medium and inability to grow on pyruvate as the sole carbon source, overview); metabolism (the ridA gene of Escherichia coli is indirectly regulated by BglG through the transcriptional regulator Lrp in stationary phase); physiological function (reactive metabolites of enamine/imine nature generated during the breakdown of amino acids like serine and threonine are highly nucleophilic and pose a serious threat to cell viability. RidA deaminates these metabolites and facilitates their conversion into utilizable products, thus preventing cellular damage. Overexpression of ridA in Bgl+ background during stationary phase is physiologically relevant to eliminate toxic metabolites generated by the catabolism of serine-containing peptides as a result of elevated levels of their uptake)
Expression: down-regulated (leucine antagonizes the activation by inducing transcriptional factor Lrp); up-regulated (the ridA gene of Escherichia coli is indirectly regulated by BglG through the transcriptional regulator Lrp in stationary phase. Gene ridA is positively regulated by leucine responsive regulatory protein (Lrp) and leucine antagonizes the activation by Lrp, putative Lrp binding site within the ridA promoter. Purified Lrp protein binds to ridA promoter in vitro)
Cloning: gene ridA, recombinant expression of His-tagged enzyme in Escherichia coli strain BL21, quantitative expression analysis in Bgl- and Bgl+ strain ZK819 derivatives, overview
Purification: recombinant His-tagged enzyme from Escherichia coli strain BL21 by nickel affinity chromatography and dialysis

Hodge-Hanson, K.M.; Downs, D.M. Members of the Rid protein family have broad imine deaminase activity and can accelerate the Pseudomonas aeruginosa D-arginine dehydrogenase (DauA) reaction in vitro (2017), PLoS ONE, 12, e0185544 .
Organisms: Acinetobacter baylyi, Acinetobacter baylyi ATCC 33305, Acinetobacter baylyi BD413, Pseudomonas aeruginosa, Pseudomonas aeruginosa 1C, Pseudomonas aeruginosa ATCC 15692, Pseudomonas aeruginosa CIP 104116, Pseudomonas aeruginosa DSM 22644, Pseudomonas aeruginosa JCM 14847, Pseudomonas aeruginosa LMG 12228, Pseudomonas aeruginosa PRS 101, Pseudomonas fluorescens, Pseudomonas fluorescens ATCC BAA-477, Pseudomonas fluorescens NRRL B-23932, Pseudomonas fluorescens Pf-5, Pseudomonas syringae pv. tomato, Pseudomonas syringae pv. tomato ATCC BAA-871, Pseudomonas syringae pv. tomato DC3000, Salmonella enterica subsp. enterica serovar Typhimurium, Salmonella enterica subsp. enterica serovar Typhimurium ATCC 700720, Salmonella enterica subsp. enterica serovar Typhimurium SGSC1412
Natural substrates and products: 2-iminopropanoate + H2O -> pyruvate + NH3 [Salmonella enterica subsp. enterica serovar Typhimurium, Pseudomonas aeruginosa, Acinetobacter baylyi, Pseudomonas syringae pv. tomato, Pseudomonas fluorescens, Pseudomonas aeruginosa ATCC 15692, Pseudomonas fluorescens Pf-5, Acinetobacter baylyi BD413, Salmonella enterica subsp. enterica serovar Typhimurium SGSC1412, Pseudomonas fluorescens ATCC BAA-477, Pseudomonas aeruginosa 1C, Pseudomonas syringae pv. tomato DC3000, Salmonella enterica subsp. enterica serovar Typhimurium ATCC 700720, Pseudomonas syringae pv. tomato ATCC BAA-871, Pseudomonas aeruginosa PRS 101, Pseudomonas aeruginosa DSM 22644, Pseudomonas aeruginosa CIP 104116, Pseudomonas aeruginosa LMG 12228, Acinetobacter baylyi ATCC 33305, Pseudomonas aeruginosa JCM 14847, Pseudomonas fluorescens NRRL B-23932]; the enzyme reduces semicarbazone formation [Salmonella enterica subsp. enterica serovar Typhimurium, Pseudomonas aeruginosa, Acinetobacter baylyi, Pseudomonas syringae pv. tomato, Pseudomonas fluorescens, Pseudomonas aeruginosa ATCC 15692, Pseudomonas fluorescens Pf-5, Acinetobacter baylyi BD413, Salmonella enterica subsp. enterica serovar Typhimurium SGSC1412, Pseudomonas fluorescens ATCC BAA-477, Pseudomonas aeruginosa 1C, Pseudomonas syringae pv. tomato DC3000, Salmonella enterica subsp. enterica serovar Typhimurium ATCC 700720, Pseudomonas syringae pv. tomato ATCC BAA-871, Pseudomonas aeruginosa PRS 101, Pseudomonas aeruginosa DSM 22644, Pseudomonas aeruginosa CIP 104116, Pseudomonas aeruginosa LMG 12228, Acinetobacter baylyi ATCC 33305, Pseudomonas aeruginosa JCM 14847, Pseudomonas fluorescens NRRL B-23932]
Substrates and products: enzyme assay is coupled using Crotalus adamanteus L-amino acid oxidase, bovine liver catalase, and the Rid enzyme. When arginine is used as a LOX substrate, representatives from the Rid1, Rid2 and Rid3 subfamilies appear to have more deaminase activity than RidA [Salmonella enterica subsp. enterica serovar Typhimurium, Pseudomonas aeruginosa, Pseudomonas aeruginosa ATCC 15692, Salmonella enterica subsp. enterica serovar Typhimurium SGSC1412, Pseudomonas aeruginosa 1C, Salmonella enterica subsp. enterica serovar Typhimurium ATCC 700720, Pseudomonas aeruginosa PRS 101, Pseudomonas aeruginosa DSM 22644, Pseudomonas aeruginosa CIP 104116, Pseudomonas aeruginosa LMG 12228, Pseudomonas aeruginosa JCM 14847]; enzyme assay is coupled using Crotalus adamanteus L-amino acid oxidase, bovine liver catalase, and the Rid enzyme. When arginine is used as a LOX substrate, representatives from the Rid1, Rid2 and Rid3 subfamilies appear to have more deaminase activity than RidA. Rid2 and Rid3 proteins deaminate iminoarginine produced by DauA [Pseudomonas aeruginosa, Pseudomonas syringae pv. tomato, Pseudomonas fluorescens, Pseudomonas aeruginosa ATCC 15692, Pseudomonas fluorescens Pf-5, Pseudomonas fluorescens ATCC BAA-477, Pseudomonas aeruginosa 1C, Pseudomonas syringae pv. tomato DC3000, Pseudomonas syringae pv. tomato ATCC BAA-871, Pseudomonas aeruginosa PRS 101, Pseudomonas aeruginosa DSM 22644, Pseudomonas aeruginosa CIP 104116, Pseudomonas aeruginosa LMG 12228, Pseudomonas aeruginosa JCM 14847, Pseudomonas fluorescens NRRL B-23932]; enzyme assay is coupled using Crotalus adamanteus L-aminoacid oxidase, bovine liver catalase, and the Rid enzyme. When arginine is used as a LOX substrate, representatives from the Rid1, Rid2 and Rid3 subfamilies appear to have more deaminase activity than RidA. Rid2 and Rid3 proteins deaminate iminoarginine produced by DauA [Acinetobacter baylyi, Acinetobacter baylyi BD413, Acinetobacter baylyi ATCC 33305]
Function: evolution (the enzyme belongs to the Rid family, subfamily Rid1, of enzymes. Proteins from Rid1, 2, 3 subfamilies have different substrate specificities, deamination of iminoarginine separates Rid subfamilies) [Salmonella enterica subsp. enterica serovar Typhimurium, Pseudomonas aeruginosa, Acinetobacter baylyi, Pseudomonas syringae pv. tomato, Pseudomonas fluorescens]; malfunction (Salmonella enterica strains lacking gene ridA have a growth defect in minimal medium containing 5 mM serine or 0.25 mM cysteine due to the accumulation of 2-aminoacrylate (2AA)) [Salmonella enterica subsp. enterica serovar Typhimurium]; physiological function (Acinetobacter baylyi strain ATCC 33305 enzyme Rid2 can complement the Salmonella enterica strain lacking gene ridA, the mutant has a growth defect in minimal medium containing 5 mM serine or 0.25 mM cysteine due to the accumulation of 2-aminoacrylate (2AA)) [Acinetobacter baylyi]; physiological function (Pseudomonas aeruginosa strain PAO1 enzyme Rid1 can complement the Salmonella enterica strain lacking gene ridA, the mutant has a growth defect in minimal medium containing 5 mM serine or 0.25 mM cysteine due to the accumulation of 2-aminoacrylate (2AA)) [Pseudomonas aeruginosa]; physiological function (Pseudomonas aeruginosa strain PAO1 enzyme Rid2 can complement the Salmonella enterica strain lacking gene ridA, the mutant has a growth defect in minimal medium containing 5 mM serine or 0.25 mM cysteine due to the accumulation of 2-aminoacrylate (2AA)) [Pseudomonas aeruginosa]; physiological function (Pseudomonas fluorescens strain ATCC BAA-477 enzyme Rid3 can complement the Salmonella enterica strain lacking gene ridA, the mutant has a growth defect in minimal medium containing 5 mM serine or 0.25 mM cysteine due to the accumulation of 2-aminoacrylate (2AA)) [Pseudomonas fluorescens]; physiological function (Pseudomonas syringae pv. tomato enzyme Rid2 can complement the Salmonella enterica strain lacking gene ridA, the mutant has a growth defect in minimal medium containing 5 mM serine or 0.25 mM cysteine due to the accumulation of 2-aminoacrylate (2AA)) [Pseudomonas syringae pv. tomato]; physiological function (Pseudomonas syringae pv. tomato enzyme Rid3 can complement the Salmonella enterica strain lacking gene ridA, the mutant has a growth defect in minimal medium containing 5 mM serine or 0.25 mM cysteine due to the accumulation of 2-aminoacrylate (2AA)) [Pseudomonas syringae pv. tomato]
Variants: the ridA-deficient mutant of Salmonella enterica strain DM12920 can be complemented by Rid family enzymes from Pseudomonas aeruginosa strain PAO1 (Rid1 and Rid2), Acinetobacter baylyi strain ATCC 33305 (Rid2), Pseudomonas syringae pv. tomato strain ATCC BAA-871 (Rid2 and Rid3), Pseudomonas fluorescens strain ATCC BAA-477 (Rid3), and by ridA from the Salmonella enterica wild-type LT2 [Salmonella enterica subsp. enterica serovar Typhimurium]
pH optimum: 8.7 (assay at) [Salmonella enterica subsp. enterica serovar Typhimurium, Pseudomonas aeruginosa, Acinetobacter baylyi, Pseudomonas syringae pv. tomato, Pseudomonas fluorescens]
Temperature optimum: 37 °C (in vivo assay at) [Salmonella enterica subsp. enterica serovar Typhimurium, Pseudomonas aeruginosa, Acinetobacter baylyi, Pseudomonas syringae pv. tomato, Pseudomonas fluorescens]
Cloning: gene ACIAD3089, expression in and complementation of Salmonella enterica serovar Typhimurium strain LT2 mutant strain DM12920 [Acinetobacter baylyi]; gene PA0814, expression in and complementation of Salmonella enterica serovar Typhimurium strain LT2 mutant strain DM12920 [Pseudomonas aeruginosa]; gene PA5083, expression in and complementation of Salmonella enterica serovar Typhimurium strain LT2 mutant strain DM12920 [Pseudomonas aeruginosa]; gene PFL_1385, expression in and complementation of Salmonella enterica serovar Typhimurium strain LT2 mutant strain DM12920 [Pseudomonas fluorescens]; gene PSPTO_0102, expression in and complementation of Salmonella enterica serovar Typhimurium strain LT2 mutant strain DM12920 [Pseudomonas syringae pv. tomato]; gene PSPTO_3006, expression in and complementation of Salmonella enterica serovar Typhimurium strain LT2 mutant strain DM12920 [Pseudomonas syringae pv. tomato]; gene ridA, overexpression in Escherichia coli strain BL21AI [Salmonella enterica subsp. enterica serovar Typhimurium]

Liu, X.; Zeng, J.; Chen, X.; Xie, W. Crystal structures of RidA, an important enzyme for the prevention of toxic side products (2016), Sci. Rep., 6, 30494 .
Organisms: Arabidopsis thaliana
Substrates and products: a pyruvate molecule binds to the interface between two subunits, and the recognition of pyruvate is achieved by the interactions with residues R165 and T167. The enzyme reduces semicarbazone formation
Cofactors: RidA is a cofactor-independent deaminase
Function: evolution (RidA forms the trimeric, barrel-like quaternary structure and intersubunit cavities, and resembles most RidA family members); two serine residues, S80 and S92 are involved in hydrogen-bonding interactions with the backbone nitrogens of S162 and R165 respectively; physiological function (RidA is an important enzyme for the prevention of toxic side products. By deaminating the toxic enamine/imine intermediates, it prevents the inactivation of many functionally important pyridoxal 5'-phosphate (PLP)-containing enzymes in plants such as branched-chain aminotransferase BCAT (IlvE). By converting the reactive enamine/imines to harmless 2-oxoacids, RidA preempts damage to BCAT3 and ensures that the isoleucine biosynthesis can proceed)
Localisation: chloroplast
Variants: E180A (site-directed mutagenesis, the mutant shows moderately reduced activity compared to wild-type); E182A (site-directed mutagenesis, the mutation does not significantly reduce the stability of AtRidA. The mutant shows moderately reduced activity compared to wild-type); K136A (site-directed mutagenesis, the mutation does not significantly reduce the stability of AtRidA. Mutant K136A severely impacts the assembly, which underscores the indispensable role of the K136-E182 salt bridge as well as the inter-subunit hydrogen bonds in maintaining the oligomeric state. The mutant shows highly reduced activity compared to wild-type); K136R (site-directed mutagenesis, the mutation does not significantly reduce the stability of AtRidA. The mutant shows highly reduced activity compared to wild-type); R165A (site-directed mutagenesis, the mutation shows 98% reduced activity compared to wild-type. The mutant shows moderately reduced activity compared to wild-type); S166A (site-directed mutagenesis, the mutation does not significantly reduce the stability of AtRidA. The mutant shows moderately reduced activity compared to wild-type); S80A (site-directed mutagenesis, the mutation does not significantly reduce the stability of AtRidA. The mutant shows moderately reduced activity compared to wild-type); S92A (site-directed mutagenesis, the mutation does reduce the stability of AtRidA and the mutant protein is prone to precipitation)
Subunits: homotrimer (RidA forms the trimeric, barrel-like quaternary structure and intersubunit cavities, and resembles most RidA family members. RidA exists as a homotrimer not only in crystals, but also in solution. There is a central cavity in the barrel-like trimeric structure, whose height is about A. The inner side of the barrel is formed by the beta-sheet from each monomer, and the bottom is sealed by the Q169-K178 loop. The alpha-helices pack on the outside of the barrel, while the beta-strands are approximately parallel to the 3fold crystallographic axis. The buried surface between the neighboring monomers is 1306.2 A2)
Molecular weight: 40000 Da (recombinant enzyme, gel filtration)
pH optimum: 8.7 (assay at)
Crystal structure: purified recombinant enzyme RidA in the apo form, as well as RidA complexed with pyruvate, sitting drop vapor diffusion method, crystallization from reservoir solution containing 18% PEG 3350, 0.1 M MES, pH 6.0, 25°C, 10 days, soaking of apo-crystals in 20 mM pyruvate for 1 hour, X-ray diffraction structure determination and analysis at 2.3 A resolution

Borchert, A.J.; Ernst, D.C.; Downs, D.M. Reactive enamines and imines in vivo lessons from the RidA paradigm (2019), Trends Biochem. Sci., 44, 849-860 .
Organisms: Salmonella enterica subsp. enterica serovar Typhimurium, Salmonella enterica subsp. enterica serovar Typhimurium ATCC 700720, Salmonella enterica subsp. enterica serovar Typhimurium SGSC1412
Natural substrates and products: 2-aminoacrylate + H2O -> pyruvate + NH3 [Salmonella enterica subsp. enterica serovar Typhimurium, Salmonella enterica subsp. enterica serovar Typhimurium SGSC1412, Salmonella enterica subsp. enterica serovar Typhimurium ATCC 700720]; 2-aminocrotonate + H2O -> 2-oxobutanoate + NH3 [Salmonella enterica subsp. enterica serovar Typhimurium]; 2-iminobutanoate + H2O -> 2-oxobutanoate + NH3 [Salmonella enterica subsp. enterica serovar Typhimurium, Salmonella enterica subsp. enterica serovar Typhimurium SGSC1412, Salmonella enterica subsp. enterica serovar Typhimurium ATCC 700720]; 2-iminopropanoate + H2O -> pyruvate + NH3 [Salmonella enterica subsp. enterica serovar Typhimurium, Salmonella enterica subsp. enterica serovar Typhimurium SGSC1412, Salmonella enterica subsp. enterica serovar Typhimurium ATCC 700720]; addition of purified RidA to the Salmonella enterica IlvA reactions increases the rate of ketoacid formation, showing that RidA catalyzes the hydrolysis of enamines derived from threonine (2-aminocrotonate, 2AC) and serine (2-aminoacrylate, 2AA) [Salmonella enterica subsp. enterica serovar Typhimurium, Salmonella enterica subsp. enterica serovar Typhimurium SGSC1412, Salmonella enterica subsp. enterica serovar Typhimurium ATCC 700720]
Substrates and products: proposed mechanism of RidA-dependent enamine and imine catalysis, overview. Consistent with RidA enzymes acting on iminium ion substrates, when iminium ions are generated directly via FAD-dependent oxidases, inclusion of RidA increases the rate of hydrolysis in vitro. But it remains unclear whether RidA decreases enamine accumulation by binding the enamine and facilitating both iminium ion formation and subsequent hydrolysis or whether RidA decreases enamine levels simply through increased consumption of its iminium ion tautomer [Salmonella enterica subsp. enterica serovar Typhimurium, Salmonella enterica subsp. enterica serovar Typhimurium SGSC1412, Salmonella enterica subsp. enterica serovar Typhimurium ATCC 700720]
Function: evolution (genetic and biochemical studies have outlined a role for the broadly conserved reactive intermediate deaminase (Rid) (YjgF/YER057c/UK114) protein family, in particular RidA, in catalyzing the hydrolysis of enamines and imines to their ketone product. Rid proteins are conserved in all domains of life and split into an archetypal RidA subfamily and seven other subfamilies (Rid1-Rid7). Rid4-Rid7 proteins are missing an active-site arginine essential for the enamine/imine deaminase activity seen in the other subfamilies, suggesting additional uncharacterized roles for Rid enzymes. R105 is absolutely conserved in RidA and Rid1-Rid3 subfamily members, predicting that members of these protein subfamilies act on amino acid-derived substrates. Furthermore, the Rid4-Rid7 subfamilies lack R105 and no amino acid-derived enamine/imine deaminase activity has been detected for these subfamilies) [Salmonella enterica subsp. enterica serovar Typhimurium]; malfunction (in the absence of RidA, 2-aminoacrylate accumulates and damages pyridoxal 5'-phosphate (PLP)-dependent enzymes through covalent modification. 2-Aminoacrylate (2AA) generated during these promiscuous elimination reactions can immediately and irreversibly damage the source PLP-dependent enzymes before 2AA escapes the active site. The irreversible inactivation could be caused by: (i) release of 2AA from PLP and subsequent nucleophilic attack of the electrophilic enzyme-bound PLP Schiff base by the beta-carbon of 2AA, or (ii) attack of the 2AA/PLP adduct by active site nucleophilic residues, detailed overview) [Salmonella enterica subsp. enterica serovar Typhimurium]; proposed mechanism of RidA-dependent enamine and imine catalysis, overview. Residue R105 is essential for catalytic activity. The backbone carbonyl groups of R105 and G31 appear to stabilize the iminium ion (e.g. 2-iminopropanoate) formed from the substrate, while the backbone of C107 and the side chain of Glu120 coordinate the water involved in hydrolysis of 2-iminopropanoate [Salmonella enterica subsp. enterica serovar Typhimurium]; physiological function (genetic and biochemical studies have outlined a role for the broadly conserved reactive intermediate deaminase (Rid) (YjgF/YER057c/UK114) protein family, in particular RidA, in catalyzing the hydrolysis of enamines and imines to their ketone product. Biological significance of enamine and imine production and importance of RidA in controlling the accumulation of reactive metabolites. The accumulation of enamines, specifically 2-aminoacrylate, can alter the physiological state of an organism, most notably through covalent damage of PLP-dependent enzymes. To that end, many organisms encode RidA, which facilitates the catalysis of enamines and imines in vivo. 2-Aminoacrylate produced by PLP-dependent alpha,beta-eliminases can be deaminated by RidA, with the PLP enzyme being both generator and target of 2-aminoacrylate) [Salmonella enterica subsp. enterica serovar Typhimurium]
Variants: E120A (site-directed mutagenesis, the mutant has decreased deaminase activity in vitro, but retains the ability to complement ridA mutant phenotype) [Salmonella enterica subsp. enterica serovar Typhimurium]; R105A (site-directed mutagenesis, inactive mutant) [Salmonella enterica subsp. enterica serovar Typhimurium]; Y17F (site-directed mutagenesis, the mutant has decreased deaminase activity in vitro, but retains the ability to complement ridA mutant phenotype) [Salmonella enterica subsp. enterica serovar Typhimurium]

Enzyme: EC 3.5.99.10: 2-iminobutanoate/2-iminopropanoate deaminase.
Class: Hydrolases > Acting on carbon-nitrogen bonds, other than peptide bonds > In other compounds
Synonyms: enamine/imine deaminase, ridA, ST0811, yjgF
MetaCyc pathways: (Z)-phenylmethanethial S-oxide biosynthesis; D-serine degradation; L-cysteine degradation II; L-isoleucine biosynthesis I (from threonine); L-methionine biosynthesis II; L-methionine degradation II; L-serine degradation; L-threonine degradation I; L-tryptophan degradation II (via pyruvate); alliin metabolism; ethiin metabolism; felinine and 3-methyl-3-sulfanylbutan-1-ol biosynthesis; glutathione-mediated detoxification I; glycine betaine degradation I; glycine betaine degradation III; hypoglycin biosynthesis; methiin metabolism; propanethial S-oxide biosynthesis; purine nucleobases degradation II (anaerobic)
Lambrecht 2012, Protein: ridA (P37552) [Bacillus subtilis, Bacillus subtilis 168]; ridA (Q8U308) [Pyrococcus furiosus]
Lambrecht 2012, Names used: enamine/imine deaminase (ambiguous) [Bacillus subtilis, Pyrococcus furiosus]; ridA [Bacillus subtilis, Pyrococcus furiosus]; yjgF [Bacillus subtilis, Pyrococcus furiosus]
Miyakawa 2005, Protein: STK_08110 (Q973T6) [Sulfurisphaera tokodaii, Sulfurisphaera tokodaii 7]
Miyakawa 2005, Names used: ST0811 [Sulfurisphaera tokodaii]
Shukla 2019, Protein: ridA (P0AF93) (two Bgl- strains ZK819-Tn10 and ZK819-Tn5 are isogenic derivatives of a common Bgl- parent strain ZK819 differing only in their antibiotic resistance markers that have been verified to be neutral. The two Bgl+ strains ZK819-97T and ZK819-bglR::IS1 have also been derived from the same Bgl- parent strain ZK819. The two strains differ only in the nature of the mutation that activates the operon. While ZK819-97T carries a point mutation in the CAP-cAMP binding site of the operon, ZK819-bglR::IS1 carries an IS1 insertion in the bglR regulatory region that activates the operon)
Shukla 2019, Names used: ridA; yjgF
Hodge-Hanson 2017, Protein: ACIAD3089 (Q6F828) [Acinetobacter baylyi, Acinetobacter baylyi ATCC 33305, Acinetobacter baylyi BD413]; PA5083 (Q9HUA0), PA0814 (Q9I5C5) [Pseudomonas aeruginosa, Pseudomonas aeruginosa 1C, Pseudomonas aeruginosa ATCC 15692, Pseudomonas aeruginosa CIP 104116, Pseudomonas aeruginosa DSM 22644, Pseudomonas aeruginosa JCM 14847, Pseudomonas aeruginosa LMG 12228, Pseudomonas aeruginosa PRS 101]; PFL_1385 (Q4KGW9) [Pseudomonas fluorescens, Pseudomonas fluorescens ATCC BAA-477, Pseudomonas fluorescens NRRL B-23932, Pseudomonas fluorescens Pf-5]; PSPTO_3006 (Q880Z0), PSPTO_0102 (Q88BB5) [Pseudomonas syringae pv. tomato, Pseudomonas syringae pv. tomato ATCC BAA-871, Pseudomonas syringae pv. tomato DC3000]; ridA (Q7CP78) [Salmonella enterica subsp. enterica serovar Typhimurium, Salmonella enterica subsp. enterica serovar Typhimurium ATCC 700720, Salmonella enterica subsp. enterica serovar Typhimurium SGSC1412]
Hodge-Hanson 2017, Names used: ACIAD3089 [Acinetobacter baylyi]; endoribonuclease L-PSP family protein (UniProt) [Pseudomonas syringae pv. tomato, Pseudomonas fluorescens]; imine deaminase [Salmonella enterica subsp. enterica serovar Typhimurium, Pseudomonas aeruginosa, Acinetobacter baylyi, Pseudomonas syringae pv. tomato, Pseudomonas fluorescens]; PA0814 [Pseudomonas aeruginosa]; PA5083 [Pseudomonas aeruginosa]; PFL_1385 [Pseudomonas fluorescens]; PSPTO_0102 [Pseudomonas syringae pv. tomato]; PSPTO_3006 [Pseudomonas syringae pv. tomato]; Rid1 [Pseudomonas aeruginosa]; Rid2 [Pseudomonas aeruginosa, Acinetobacter baylyi, Pseudomonas syringae pv. tomato]; Rid3 [Pseudomonas syringae pv. tomato, Pseudomonas fluorescens]; ridA [Salmonella enterica subsp. enterica serovar Typhimurium]; YjgF_endoribonc domain-containing protein (UniProt) [Pseudomonas aeruginosa, Acinetobacter baylyi]
Liu 2016, Protein: RIDA (Q94JQ4)
Liu 2016, Names used: AtRidA; reactive intermediate deaminase A; ridA
Borchert 2019, Protein: ridA (Q7CP78) [Salmonella enterica subsp. enterica serovar Typhimurium, Salmonella enterica subsp. enterica serovar Typhimurium ATCC 700720, Salmonella enterica subsp. enterica serovar Typhimurium SGSC1412]
Borchert 2019, Names used: reactive intermediate deaminase [Salmonella enterica subsp. enterica serovar Typhimurium]; ridA [Salmonella enterica subsp. enterica serovar Typhimurium]